Relations of Homo sapiens ZNF444 in Comparative Toxicogenomics Database, through Pathway Commons
Gene-to-gene relations here were derived automatically, often by joining two papers through a shared chemical. They need not mean that one gene acts on the other.

ZNF444 has its expression controlled by TP53 [PMID 19946333].
ZNF444 is affected by 17beta-estradiol [PMID 31614463]; Arsenic [PMID 25304211]; FR900359 [PMID 37730182]; N(alpha)-methyl-L-tryptophan [PMID 31054353]; Resveratrol [PMID 23557933]; aflatoxin B1 [PMID 27153756]; benzo[a]pyrene [PMID 32234424]; cyclosporin A [PMID 20106945]; paracetamol [PMID 22230336, 29067470]; sunitinib [PMID 31533062]; urethane [PMID 28818685]; valproic acid [PMID 22083351, 29154799].